Pyridoxal 5'-phosphate biosynthesis in Carboxydothermus hydrogenoformans (strain ATCC BAA-161 / DSM 6008 / Z-2901)

Class: Cofactor biosynthesis

Member: Pyridoxal 5'-phosphate synthase subunit PdxT, gene pdxT (CHY_2702), UniProt Q3A8Q0, EC 4.3.3.6, 3.5.1.2
  aldehydo-D-ribose 5-phosphate + D-glyceraldehyde 3-phosphate + L-glutamine = pyridoxal 5'-phosphate + L-glutamate + phosphate + 3 H2O + H(+) [RHEA:31507]
  L-glutamine + H2O = L-glutamate + NH4(+) [RHEA:15889]
  Function: Catalyzes the hydrolysis of glutamine to glutamate and ammonia as part of the biosynthesis of pyridoxal 5'-phosphate. The resulting ammonia molecule is channeled to the active site of PdxS.
  Evidence for the pathway: by sequence model
